Pathway figure: Osteoblasts impair cholesterol synthesis in chondrocytes via Notch1 signalling
Paper: Osteoblasts impair cholesterol synthesis in chondrocytes via Notch1 signalling. Yueyi Yang, et al. Cell Prolif. 2021 Dec;54(12):e13156. PMC8666287, F6
Text mining of the figure suggests these Homo sapiens genes: NCSTN, NOTCH1, HEY1
Text mining of the figure suggests these Mus musculus genes: Ncstn, Notch1, Hey1, Csl

Caption: Schematic diagram illustrating the mechanism of osteoblast‐induced regulation of cholesterol synthesis in chondrocytes. The red lines point to the Notch1 signalling pathway elucidated in the current study, and the red dotted lines indicate potential mechanisms that were not assessed in the present study. Osteoblasts inhibited ncstn expression in chondrocytes and reduced its binding to Notch receptors, resulting in a decrease in the expression of hey1 downstream of the Notch signalling pathway. Finally, cholesterol metabolism in chondrocytes was inhibited. ER, endoplasmic reticulum; hey1, Hes‐related family bHLH transcription factor with YRPW motif 1; ncstn, nicastrin
